RHEA:73707: UDP(out) + ATP(in) = UDP(in) + ATP(out)

Left side:
- UDP [UDP(3−)] (outside): CHEBI:58223; formula C9H11N2O12P2, charge -3; SMILES O=c1ccn([C@@H]2O[C@H](COP(=O)([O-])OP(=O)([O-])[O-])[C@@H](O)[C@H]2O)c(=O)[nH]1
- ATP [ATP(4−)] (inside): CHEBI:30616; formula C10H12N5O13P3, charge -4; SMILES Nc1ncnc2c1ncn2[C@@H]1O[C@H](COP(=O)([O-])OP(=O)([O-])OP(=O)([O-])[O-])[C@@H](O)[C@H]1O
Right side:
- UDP [UDP(3−)] (inside): CHEBI:58223; formula C9H11N2O12P2, charge -3; SMILES O=c1ccn([C@@H]2O[C@H](COP(=O)([O-])OP(=O)([O-])[O-])[C@@H](O)[C@H]2O)c(=O)[nH]1
- ATP [ATP(4−)] (outside): CHEBI:30616; formula C10H12N5O13P3, charge -4; SMILES Nc1ncnc2c1ncn2[C@@H]1O[C@H](COP(=O)([O-])OP(=O)([O-])OP(=O)([O-])[O-])[C@@H](O)[C@H]1O
Reaction SMILES (left to right): O=C1C=CN([C@@H]2O[C@H](COP(=O)([O-])OP(=O)([O-])[O-])[C@@H](O)[C@H]2O)C(=O)N1.NC1=NC=NC2=C1N=CN2[C@@H]1O[C@H](COP(=O)([O-])OP(=O)([O-])OP(=O)([O-])[O-])[C@@H](O)[C@H]1O>>O=C1C=CN([C@@H]2O[C@H](COP(=O)([O-])OP(=O)([O-])[O-])[C@@H](O)[C@H]2O)C(=O)N1.NC1=NC=NC2=C1N=CN2[C@@H]1O[C@H](COP(=O)([O-])OP(=O)([O-])OP(=O)([O-])[O-])[C@@H](O)[C@H]1O
Status: approved, transport across a membrane, chemically balanced.

Enzymes curated in Swiss-Prot (4 proteins, 4 organisms):
- Homo sapiens (Human): SLC35B1, Solute carrier family 35 member B1 (P78383; physiological direction left-to-right; experimental; PMID:35041824)
- Bos taurus (Bovine): SLC35B1, Solute carrier family 35 member B1 (Q8MII5; physiological direction left-to-right; by similarity)
- Mus musculus (Mouse): Slc35b1, Solute carrier family 35 member B1 (P97858; physiological direction left-to-right; by similarity)
- Rattus norvegicus (Rat): Slc35b1, Solute carrier family 35 member B1 (Q6V7K3; physiological direction left-to-right; by similarity)

Literature: PMID:35041824
